Pathway: L-proline biosynthesis
Organism: Shigella boydii serotype 18 (strain CDC 3083-94 / BS512)

Class: Amino-acid biosynthesis

Sub-pathway: L-glutamate 5-semialdehyde from L-glutamate
Step 1 of 2: Glutamate 5-kinase, gene proB (SbBS512_E0239), UniProt B2U3T3, EC 2.7.2.11
  L-glutamate + ATP = L-glutamyl 5-phosphate + ADP [RHEA:14877]
  Location: Cytoplasm
  Function: Catalyzes the transfer of a phosphate group to glutamate to form L-glutamate 5-phosphate.
  Evidence for the pathway: by sequence model
Step 2 of 2: Gamma-glutamyl phosphate reductase, gene proA (SbBS512_E0240), UniProt B2U3T4, EC 1.2.1.41
  L-glutamate 5-semialdehyde + phosphate + NADP(+) = L-glutamyl 5-phosphate + NADPH + H(+) [RHEA:19541]
  Location: Cytoplasm
  Evidence for the pathway: by sequence model
